CLTC (Homo sapiens): relations recorded in Comparative Toxicogenomics Database
Gene-to-gene relations here were derived automatically, often by joining two papers through a shared chemical. They need not mean that one gene acts on the other.

CLTC has its expression controlled by TP53 [PMID 15016801].
CLTC has its state changed by AQP7 [PMID 11972053, 32406909]; AQP9 [PMID 11972053, 19341753, 32406909]; AS3MT [PMID 28537708, 32406909]; CTSL [PMID 23968587, 32406909]; FLOT1 [PMID 22669515, 25895662]; FLOT2 [PMID 22669515, 25895662]; GSTO1 [PMID 16930657, 32406909]; OGA; PNP [PMID 12928150, 19248796, 32406909]; SLCO1B1 [PMID 16479312, 32406909].
CLTC is affected by 17beta-hydroxy-17-methylestra-4,9,11-trien-3-one [PMID 17220478]; 2-amino-14,16-dimethyloctadecan-3-ol [PMID 32044396]; 5-aza-2'-deoxycytidine [PMID 17630775]; 5-fluorouracil; Arsenic Trioxide [PMID 20458559, 25419056, 28786057]; Bisphenol B [PMID 34186270]; FR900359 [PMID 37730182]; Mercury [PMID 16823088]; Resveratrol [PMID 23557933]; Salinomycin [PMID 19682730]; Yessotoxin [PMID 30679557]; aflatoxin B1 [PMID 27153756]; aristolochic acid A [PMID 33212167]; arsenite(3-) [PMID 32406909]; benzene [PMID 15929907, 19162166]; bisphenol A [PMID 31601247, 37567409]; caffeine [PMID 35688186]; carbamazepine [PMID 25979313]; cisplatin [PMID 25450742]; crocidolite asbestos [PMID 29553831]; deguelin [PMID 33512557]; doxorubicin [PMID 29803840]; enzyme inhibitor [PMID 23301498]; fulvestrant [PMID 31601247]; irinotecan [PMID 18927307].
CLTC is affected by ivermectin [PMID 32959892]; nilotinib [PMID 28786057]; paracetamol [PMID 21420995, 33387578]; ribonucleotide; rotenone [PMID 33512557]; silicon dioxide [PMID 25895662]; temozolomide [PMID 31758290]; torkinib [PMID 30679557]; valproic acid [PMID 25979313].
CLTC is in a complex with G3BP1; NDRG1.